# HypR regulon

Organism: Ralstonia metallidurans CH34
Source: RegPrecise 3
Regulator type: Transcription factor
Regulation mode: activator (repressor)
Size: 4 genes in 2 operons
Method: comparative genomics reconstruction; positions are relative to the first gene's start codon

Regulated operons:
- COG2271 (UhpC). Site: GTTGTATAAAAT at -84 (score 4.2). Genes: COG2271 (UhpC) (Rmet_5098): Transporter, MFS superfamily.
- hypD-hypH-related(2), COG1012 (PutA)-hypS. Site: ATTTTATACAAT at -117 (score 4.9). Genes: hypD (Rmet_5097): 1-pyrroline-4-hydroxy-2-carboxylate deaminase (EC 3.5.4.22) # predicted; hypH-related(2), COG1012 (PutA) (Rmet_5096): Putative ketoglutarate semialdehyde dehydrogenase (EC 1.2.1.26) # hydroxy-L-proline-inducible; hypS (Rmet_5095): Putative L-lactate/Malate dehydrogenase.

Biological process: Proline and 4-hydrohyproline utilization
Effector: Proline; 4-hydroxyproline
Regulator family: GntR/Others
Regulator locus tag: Rmet_5100, Rmet_5099
Regulog: HypR - Ralstonia
